Organism: Rhizobium leguminosarum bv. trifolii (strain WSM2304)

Sub-pathway: N-acetyl-alpha-D-glucosamine 1-phosphate from alpha-D-glucosamine 6-phosphate (route II)
Step 2 of 2: Bifunctional protein GlmU, gene glmU (Rleg2_1725), UniProt B5ZP51, EC 2.7.7.23, 2.3.1.157
  alpha-D-glucosamine 1-phosphate + acetyl-CoA = N-acetyl-alpha-D-glucosamine 1-phosphate + CoA + H(+) [RHEA:13725]
  N-acetyl-alpha-D-glucosamine 1-phosphate + UTP + H(+) = UDP-N-acetyl-alpha-D-glucosamine + diphosphate [RHEA:13509]
  Cofactors: Mg(2+)
  Location: Cytoplasm
  Function: Catalyzes the last two sequential reactions in the de novo biosynthetic pathway for UDP-N-acetylglucosamine (UDP-GlcNAc). The C-terminal domain catalyzes the transfer of acetyl group from acetyl coenzyme A to glucosamine-1-phosphate (GlcN-1-P) to produce N-acetylglucosamine-1-phosphate (GlcNAc-1-P), which is converted into UDP-GlcNAc by the transfer of uridine 5-monophosphate (from uridine 5-triphosphate), a reaction catalyzed by the N-terminal domain.
  Evidence for the pathway: by sequence model

Sub-pathway: UDP-N-acetyl-alpha-D-glucosamine from N-acetyl-alpha-D-glucosamine 1-phosphate
Step 1 of 1: Bifunctional protein GlmU, gene glmU (Rleg2_1725), UniProt B5ZP51, EC 2.7.7.23, 2.3.1.157
  alpha-D-glucosamine 1-phosphate + acetyl-CoA = N-acetyl-alpha-D-glucosamine 1-phosphate + CoA + H(+) [RHEA:13725]
  N-acetyl-alpha-D-glucosamine 1-phosphate + UTP + H(+) = UDP-N-acetyl-alpha-D-glucosamine + diphosphate [RHEA:13509]
  Cofactors: Mg(2+)
  Location: Cytoplasm
  Function: Catalyzes the last two sequential reactions in the de novo biosynthetic pathway for UDP-N-acetylglucosamine (UDP-GlcNAc). The C-terminal domain catalyzes the transfer of acetyl group from acetyl coenzyme A to glucosamine-1-phosphate (GlcN-1-P) to produce N-acetylglucosamine-1-phosphate (GlcNAc-1-P), which is converted into UDP-GlcNAc by the transfer of uridine 5-monophosphate (from uridine 5-triphosphate), a reaction catalyzed by the N-terminal domain.
  Evidence for the pathway: by sequence model

Pathway: UDP-N-acetyl-alpha-D-glucosamine biosynthesis (nucleotide-sugar biosynthesis) in Rhizobium leguminosarum bv. trifolii (strain WSM2304).
